A drug

Properties:
- Formula: C15H22O3
- Exact mass: 250.1569
- Mol weight: 250.33

Efficacy:
- Ultraviolet screen (absorber)

This drug is Octisalate (USP/INN).
KEGG drug D05226
Also called: Octyl salicylate; Uvinul (TN)

Cross-references:
- CAS: 118-60-5
- PubChem: 47206945
- LigandBox: D05226
- J-GLOBAL: J82.395C
